D-apiofuranose:NAD+ 1-oxidoreductase
KEGG reaction R12502

Equation
D-Apiofuranose + NAD+ <=> D-Apionolactone + NADH + H+

Compounds
- NAD+ (C00003, C21H28N7O14P2)
- NADH (C00004, C21H29N7O14P2)
- H+ (C00080, H)
- D-Apiofuranose (C21040, C5H10O5)
- D-Apionolactone (C22218, C5H8O5)

Substrate-product pairs
- D-Apiofuranose / D-Apionolactone (RC00066)

Enzymes
- D-apiose dehydrogenase (EC 1.1.1.420)
